MNXR180507: 4-Diphosphocytidyl-2-C-methylerythritol kinase

Reaction: ATP + 4-(Cytidine 5-diphosphate)-2-C-methyl-D-Erythritol = ADP + 2-Phospho-4-(Cytidine-5-diphosphate)-2-C-methyl-D-erythritol
Not balanced or not checked.
EC numbers: 2.7.1.148 (4-(cytidine 5'-diphospho)-2-C-methyl-D-erythritol kinase)

The same reaction in each source database:
- ModelSEED rxn34019 (4-Diphosphocytidyl-2-C-methylerythritol kinase; JM_Cre_417): ATP + 4-(Cytidine 5-diphosphate)-2-C-methyl-D-Erythritol = ADP + 2-Phospho-4-(Cytidine-5-diphosphate)-2-C-methyl-D-erythritol
